APOL2: innate immunity interactions
Curated in InnateDB. Organism: Homo sapiens.

APOL2 interacts with POLR2F (transcriptional regulation; APOL2 dna). chromatin immunoprecipitation assay, lymphocyte, Burkitt lymphoma cell line, PMID 23994473